mepifiline
Homo sapiens, Comparative Toxicogenomics Database, MeSH C088248

Interactions in context:
- mepifiline binds to and results in decreased activity of HRH1 protein (PMID 12100006)
